Possible Homo sapiens genes, matched automatically to the figure's text: BCR, AIM2, MAVS, TLR9, TLR7, DDX41, MYD88, IRF7, IRF5

Caption: Recognition of nucleic acids by innate immune cells triggers cytokine production. Nucleic acids or apoptotic particles can be taken up by B cells through the BCR, and immune complexes containing these antigens are taken up by monocytes, myeloid dendritic cells and pDCs through FcR-mediated recognition and internalization. Within endosomes, DNA and RNA then interact with TLR9 and TLR7, respectively. Viral RNA can also be delivered to endosomes by autophagosome formation in pDCs. The ligation of TLRs recruits the adaptor protein MyD88, which activates the NF-κB signaling cascade in B cells and leads to B cell activation and survival, as well as various effector functions. In pDCs, the recruitment of MyD88 preferentially triggers an IRF7-mediated signaling pathway, which initiates type I IFN production. In other cell types, MyD88 recruitment in late endosomes leads to inflammatory cytokine production. Cytosolic DNA and RNA can be recognized by sensors that, through adaptors, lead to type I IFN production. Cytosolic DNA can also be recognized by AIM2, which activates caspase-1, leading to proteolytic cleavage of pro–IL-1 and pro–IL-18 into active forms. Immune complexes may signal directly through both activating and inhibitory FcRs whose relative expression on the cell surface varies with cell activation status. How these positive and negative signals are integrated with each other and with TLR-mediated signals has not yet been fully elucidated. cDC, conventional dendritic cell; RLR, RIG-I like receptors; DDX41, a member of the DEXDc family of helicases; TBK1, TANK-binding kinase 1; ER, endoplasmic reticulum; Ig, immunoglobulin.
Paper: Taming lupus—a new understanding of pathogenesis is leading to clinical advances. Zheng Liu, et al. Nat Med. ;18(6):871-882. PMC3607103, Figure 3
Pathway figure: Recognition of nucleic acids by innate immune cells triggers cytokine production
